Organism: Homo sapiens

Complexes listed under this subunit:
- [this subunit] x2 [PDB; PDB:1djl, PDB:1pt9, PDB:1u31]

Subunit: NNT